PSMD7: pathway-derived functional interactions
Reactome functional interaction network. Organism: Homo sapiens.

PSMD7 acts on [catalysis] AMER1, ANAPC1, ANAPC10, ANAPC11, ANAPC15, ANAPC16, ANAPC2, ANAPC4, ANAPC5, ANAPC7, APC, APOBEC3G, AURKA, AURKB, AXIN1, AXIN2, BIRC2, BIRC3, BTRC, BUB1B, BUB3, CCDC22, CCND1, CCNE1, CCNE2, CD4, CD40, CD40LG, CDC16, CDC20, CDC23, CDC25A, CDC26, CDC27, CDC6, CDK1, CDK2, CDKN1A, CDKN1B, CFTR, CKS1B, COMMD1, COP1, CRY1, CRY2, CSNK1A1, CTNNB1, CUL1, CUL2, CUL3, CUL5, DVL1, DVL2, DVL3, EGLN1, EGLN3, ELOB, ELOC, EPAS1, FBXL7, FBXO5, FZR1, GLI1, GLI2, GLI3, GMNN, GSK3B, GTSE1, HECW1, HIF1A, HIF3A, HIVEP3, HNRNPD, ITCH, KLHL12, LIMD1, LTA, LTB, LTBR, MAD2L1, MAP3K14, MAPK6, NF1, NFE2L2, NFKB1, NFKB2, NFKBIA, NFKBIB, NFKBIE, NOTCH4, NUMB, OAZ1, OAZ2, OAZ3, ODC1, ORC1, PAK2, PER1, PER2, PLK1, PRICKLE1, PTEN, PTTG1, RB1, RBX1, REL, RELA, RELB, RNF146, ROBO3, RPS27A, RUNX2, RUNX3, SHH, SKP1, SKP2, SMURF2, SPOP, SPRED1, SUFU, TNF, TNFRSF11A, TNFRSF12A, TNFRSF13C, TNFRSF1B, TNFSF11, TNFSF12, TNFSF13B, TNFSF14, TNKS, TNKS2, TP53, TP73, TRAF2, TRAF3, UBA52, UBB, UBC, UBE2C, UBE2D1, UBE2E1, UBE2S, UBXN7, VHL, WWP1, ZSWIM8.
PSMD7 is functionally linked, without direction, to [same complex, shared input] ADRM1, NEDD8, NUB1, PAAF1, PSMA1, PSMA2, PSMA3, PSMA4, PSMA5, PSMA6, PSMA7, PSMA8, PSMB1, PSMB2, PSMB3, PSMB4, PSMB5, PSMB6, PSMB7, PSMC1, PSMC2, PSMC3, PSMC4, PSMC5, PSMC6, PSMD1, PSMD10, PSMD11, PSMD12, PSMD13, PSMD14, PSMD2, PSMD3, PSMD4, PSMD5, PSMD6, PSMD8, PSME4, RIPPLY2, SEM1, TBX6, UBD, UCHL5, USP14.